# GIS1 regulon (part 1 of 2)

Organism: Saccharomyces cerevisiae S288c
Source: YEASTRACT+
Targets: 2572 genes: 145 with DNA binding evidence, 2494 with expression evidence, 67 with both
Sign: positive means that the factor raises the gene's expression

RT-PCR - wt vs mutant promoter sequence (direct evidence; Yu 2010, PMID 20868382). Strain S288c. Condition: Low glucose. Genes positively regulated (3):
DIT1, SPS100, SSA3

lacZ - wt vs mutant promoter sequence (direct evidence; Pautasso 2014, PMID 24530423). Strain S288c. Condition: Heat shock. Genes positively regulated (1):
TPK1

ChIP-exo (direct evidence; Rossi 2021, PMID 33692541). Strain BY4741. Condition: YPD medium, 25.C. Genes bound (141):
TEF2, YCR025C, SOR2, HXT15, PRR2, GAL3, SNQ2, ENA2, ENA1, RAD55, SED1, YAP6, SWM1, GIC2, PDR15, APT2, SSN2, API2, SNA2, GLY1, IES6, YEF1, UTR2, ANP1, UTR5,
HYP2, MIT1, TIR1, ARB1, PHM8, RPS8B, LSM5, YER158C, GAT1, MDJ1, YFL015C, HSP12, PUS2, PYC1, PMA1, BRP1, CAX4, ERG25, YGR067C, ART5, TDH3, YGR210C, ZPR1, WSC4, ERC1,
CUP1-1, RPL42B, ENO2, IMA3, SGA1, HXT9, ELO1, TDH2, HXT16, SOR1, MNN4, PTK1, YKL097C, CWP2, FBA1, YKR041W, UTH1, TPO1, ISA1, SSA2, COX19, CCW12, HOG1, SLS1, RRN5,
YLR156W, YLR159W, RSO55, CTS1, YLR287C, ECM38, EXG1, ACO1, FKS1, DIF1, CAR2, PHO84, SOK2, AAC1, NAT4, MOT3, GID8, EAR1, HOT1, YMR320W, YNL146W, MFA2, RPL9B, HXT17, MAN2,
HXT11, TRM13, ADH1, YOL085C, PHM7, MAM3, DDR2, CIN5, YOR029W, HMS1, RGS2, ATG40, PDR5, DFR1, ENV9, SRL1, RPL1A, GUP2, GLN1, YPR064W, ROX1, TEF1, CDC19, SSA1, EFB1,
RPS8A, COR1, YBL044W, YBL029C-A, YCR024C-B, LYS20, YDR524C-B, YGR035W-A, YIR018C-A, YLR156C-A, YLR285C-A, CMC4, AMK1, YOR032W-A, COA2, YLR159C-A

lacZ - wt vs TF mutant (indirect evidence; Jang 1999, PMID 10523651). Strain S288c. Condition: methylmethanesulphonate presence. Genes negatively regulated (1):
PHR1

Northern blot - wt vs TF mutant (indirect evidence; Pedruzzi 2000, PMID 10835355). Strain YEF473. Condition: Cells growing in exponential phase followed by glucose starvation (0.1% glucose). Genes positively regulated (3):
HSP12, SSA3, HSP26

Northern blot - wt vs TF overexpression (indirect evidence; Pedruzzi 2000, PMID 10835355). Strain YEF473. Condition: Cells growing in exponential phase in SC medium + 2% glucose. Genes positively regulated (3):
HSP12, SSA3, HSP26

Enzyme activity - wt vs TF mutant (indirect evidence; Oshiro 2003, PMID 12799368). Strain S288c. Condition: cells grown in complete synthetic medium containing 2% glucose with 50 µM inositol with zinc depletion. Genes negatively regulated (1):
DPP1

Microarray analysis - wt vs TF mutant (indirect evidence; Cameroni 2004, PMID 15300954). Strain S288c. Condition: diauxic shift. Genes positively regulated (17):
VVS1, DLD1, ITR1, PDX1, IRC24, GTT1, CYC1, GAD1, ZWF1, IDH1, HXT17, IMA2, ERR1, CIT3, YAT1, PKC1, SSA3

Microarray analysis - wt vs TF mutant (indirect evidence; Cameroni 2004, PMID 15300954). Strain S288c. Genes regulated, sign not stated (4):
PIB1, BCY1, YIA6, MRX18

lacZ - wt vs TF mutant (indirect evidence; Coluccio 2004, PMID 15590821). Strain S288c. Condition: SPO (sporulation) medium. Genes positively regulated (1):
DIT1

Microarray analysis - WT vs TF Deletion (indirect evidence; Zhang 2009, PMID 19383711). Strain BY4743. Condition: Cells grown at steady state at D=0.1 h−1 in 2 l fermenters at 30 °C and pH 4.5 - Glucose limiting. Genes positively regulated (29):
TKL2, SHE3, YDL211C, GIS1, TLG1, STL1, MRPS35, GND2, RNH70, YJL118W, PEX39, PCK1, AFB1, CDC45, IDP2, CTR3, MFT1, HUG1, SIP18, PPA2, YGP1, MTQ1, CDC31, YOR333C, NAT3,
GDH3, PTA1, BRN1, YBL065W

Microarray analysis - wt vs TF mutant (indirect evidence; Zhang 2009, PMID 19383711). Strain BY4743. Condition: ethanol-limited chemostat. Genes negatively regulated (16):
TVS1, GPD1, PHM8, GPP2, GID10, SOL4, DFP4, YSC84, YHR140W, TPK1, YJL163C, PGM2, DDR48, FET4, BOP3, GSP2

Microarray analysis - wt vs TF mutant (indirect evidence; Zhang 2009, PMID 19383711). Strain BY4743. Condition: glucose-limited chemostat (30 mg/l). Genes negatively regulated (16):
TVS1, GPD1, PHM8, GPP2, GID10, SOL4, DFP4, YSC84, YHR140W, TPK1, YJL163C, PGM2, DDR48, FET4, BOP3, GSP2

Microarray analysis - wt vs TF mutant (indirect evidence; Zhang 2009, PMID 19383711). Strain BY4743. Condition: glucose-limited chemostat (30 mg/l). Genes positively regulated (9):
HBT1, RTN2, FMP16, ICL1, GPG1, DAL3, PIR3, JLP1, YML131W

Northern blot - wt vs TF mutant (indirect evidence; Zhang 2009, PMID 19383711). Strain BY4743. Condition: Rapamycin treatment. Genes positively regulated (3):
YDL218W, GRE1, SSA3

Northern blot - wt vs TF mutant (indirect evidence; Zhang 2009, PMID 19383711). Strain BY4743. Condition: glucose-limited chemostat (30 mg/l). Genes positively regulated (3):
YDL218W, GRE1, SSA3

RT-PCR - wt vs TF mutant (indirect evidence; Zhang 2009, PMID 19383711). Strain BY4743. Condition: ammonium-limited chemostat. Genes positively regulated (2):
YDL218W, GRE1

RT-PCR - wt vs TF mutant (indirect evidence; Wei 2009, PMID 19424415). Strain S288c. Condition: SDC medium; mid-log phase. Genes negatively regulated (1):
GPD2

RT-PCR - wt vs TF mutant (indirect evidence; Madia 2009, PMID 19687253). Strain S288c. Condition: 3-d-old cells (expired SDC medium). Genes negatively regulated (1):
REV1

Microarray analysis - wt vs TF overexpression (indirect evidence; Zhang 2010, PMID 20022953). Strain S288c. Condition: with (Dox+ - TF induction) doxycycline. Genes positively regulated (21):
YDR042C, NRG1, CRF1, PAU2, ECM10, ICL1, YER187W, VEL1, YGR201C, ANS1, YPS6, YIR043C, IMA4, ANB1, ALD2, ALP1, FIT3, YOR387C, PAU21, PHO11, SDH9

Microarray analysis - wt vs TF overexpression (indirect evidence; Zhang 2010, PMID 20022953). Strain S288c. Condition: without (Dox-) doxycycline. Genes positively regulated (21):
YDR042C, NRG1, CRF1, PAU2, ECM10, ICL1, YER187W, VEL1, YGR201C, ANS1, YPS6, YIR043C, IMA4, ANB1, ALD2, ALP1, FIT3, YOR387C, PAU21, PHO11, SDH9

Northern blot - wt vs TF mutant (indirect evidence; Quan 2011, PMID 21680636). Strain S288c. Condition: Rapamycin treatment. Genes positively regulated (2):
GRE1, SSA3

RT-PCR - wt vs TF mutant (indirect evidence; Bontron 2013, PMID 23273919). Strain S288c. Condition: Rapamycin treatment. Genes positively regulated (1):
RTN2

Northern blot - wt vs TF mutant (indirect evidence; Zhang 2013, PMID 23697803). Strain S288c. Condition: Rapamycin and/or MG132 induced transcription. Genes positively regulated (2):
SSA3, HSP26

lacZ - wt vs TF mutant (indirect evidence; Pascual 2013, PMID 24196957). Strain S288c. Condition: YEPD medium  or SC medium supp. with 2% glucose. Genes positively regulated (1):
PAH1

Western blot - wt vs TF mutant (indirect evidence; Sarkar 2014, PMID 24968058). Strain S288c. Condition: 200 ng/mL rapamycin. Genes positively regulated (1):
HSP26

Microarray analysis - wt vs TF mutant (indirect evidence; Nordberg 2014, PMID 24999627). Strain S288c. Condition: Grown in YPD media; PDS phase cells harvested after 12h of growth. Genes negatively regulated (10):
ADH7, YDL241W, PRM7, ARP10, SPO22, SET4, OSW2, SUL2, YOL163W, YOL131W

Microarray analysis - wt vs TF mutant (indirect evidence; Nordberg 2014, PMID 24999627). Strain S288c. Condition: Grown in YPD media; PDS phase cells harvested after 12h of growth. Genes positively regulated (3):
AAD10, SHH3, YOR032W-A

Microarray analysis - wt vs TF mutant (indirect evidence; Nordberg 2014, PMID 24999627). Strain S288c. Condition: Grown in YPD media; log phase cells harvested after 3h of growth. Genes negatively regulated (1):
AQY1

RT-PCR - wt vs TF mutant (indirect evidence; Bernard 2015, PMID 25660547). Strain S288c. Condition: YPD. Genes negatively regulated (7):
ATG14, ATG9, ATG1, ATG7, ATG32, ATG29, ATG8

GFP - wt vs TF mutant (indirect evidence; Gutin 2015, PMID 26446933). Strain S288c. Condition: Log phase. Genes positively regulated (1):
HSP12

lacZ - wt vs TF mutant (indirect evidence; Natkańska 2017, PMID 27984092). Strain S288c. Condition: diauxic shift. Genes negatively regulated (1):
HSP31

lacZ - wt vs TF mutant (indirect evidence; Natkańska 2017, PMID 27984092). Strain S288c. Condition: 0.5 mM methylglyoxal (2H). Genes negatively regulated (1):
HSP31

RT-PCR - wt vs. TF double mutant (indirect evidence; Yu 2019, PMID 31309140). Strain YWD2000. Condition: YPD medium. Genes positively regulated (4):
NQM1, ADH2, YGP1, YRO2

lacZ - wt vs TF mutant (indirect evidence; Dokládal 2021, PMID 34965436). Strain BY4741. Condition: Cells (glucose-limited, post-diauxic) were grown in SD medium lacking uracil for 48 h. Genes positively regulated (1):
SSA3

BETA-galactosidase assay (indirect evidence; Dokládal 2021, PMID 34965436). Strain BY4741. Condition: Cells (glucose-limited, post-diauxic) were grown in SD medium lacking uracil for 48 h. Genes positively regulated (1):
SSA3

Microarray analysis - wt vs TF overexpression (indirect evidence; Chua 2006, PMID 16880382). Condition: Cells grown in selective medium supplemented with 2% raffinose before induction with 2% galactose for 3 h. Genes positively regulated (325):
PAU8, TKL2, SMP1, SDS24, HPC2, PCS60, OM14, ERT1, VVS1, SAF1, HAB1, APE3, YBR287W, PHO89, GEX1, KTA1, SPS22, ADY2, PAU3, YDL241W, HBT1, AIT1, RDI1, CDC53, YDL124W,
TMA17, UBX3, NDE2, YDL057W, YDL038C, BSC1, GPM2, NTH1, PST2, CPP3, YDR042C, NRG1, HEM13, TPS2, GIS1, CPR1, HSP42, SND1, REF2, CTA1, EXG2, SUR2, HXT7, NKP1, DIT2,
DIT1, PDR15, ECM11, TSA2, PHO8, EUG1, HSP31, YDR541C, PAU10, SDD1, CYC7, GLC3, GPA2, MIG3, YEN1, ERG28, SPO73, PIC2, GPP2, LDM1, MET6, SHC1, SSA4, AVT6, SPI1,
YER158C, TMT1, DMC1, ALR2, PAU5, HSP12, HXT10, AIP5, YFR018C, FAB1, ROG3, PES4, PAU11, VEL1, ATG1, RAD54, RCK1, ARI1, GPG1, TOS8, RIM8, MPO1, STF2, FMP48, SPR3,
GID10, PDC6, CTT1, MEP1, YGR122W, GTO1, RNR4, YGR201C, YCH1, TRX2, MGA1, ENO1, GND2, RAD2, IMA1, DFP4, YHL042W, YHR022C, RTC3, HXT1, HXT5, PAL2, YHR138C, SPS100, YHR140W,
SPO12, PEX18, FMO1, OYE2, CRG1, SOA1, SUC2, POT1, OM45, PRM5, POR2, SDP1, COX5B, SGA1, YIL089W, RNR3, RGI2, GPP1, FLO11, DAL1, DAL4, LYS1, YPS6, PAU15, YJL218W,
REE1, IMA5, TOH1, YJL163C, ROQ1, ALB1, IME2, RNR2, TPH3, IME1, YJR096W, MCH2, PXA2, PIR3, RPT1, YKL107W, APE1, CWP1, YKL091C, HOT13, LPX2, MAE1, GPX1, FMP46, GLG1,
YKR075C, ECM4, SRL3, PCK1, GEX2, PAU18, YLL056C, PAU17, POM33, THI73, YLR012C, YLR031W, PDC1, OSW2, XYL2, BOS1, SUL2, TML25, ZRT2, PDC5, TIS11, GID11, RNH203, SHH4, YLR177W,
THI7, SYM1, NDL1, YLR257W, BOP2, YML131W, MSC1, CAT2, TSA1, GLO1, MVP1, HXT2, SEG1, YMR090W, PGM2, SPG4, SHH3, ALD3, DDR48, PAI3, YMR196W, GAD1, URA10, YKU70, PRC1,
DYN3, ADH2, DIA1, SNO4, ERR3, PAU19, PRM1, LAP3, YTP1, YNL234W, YNL195C, YNL194C, YNL165W, YGP1, YNL134C, MLS1, YNL092W, AQR1, YNL033W, YNL019C, IDP3, YNR014W, ALG12, FRE4, YNR071C,
HXT17, MAN2, PAU6, ENB1, HXT11, GRE2, ADH1, PHM7, ATG34, DDR2, TIR4, CIN5, RSB1, ETT1, TMC1, LPX1, CRC1, ISN1, DCS2, YOR186W, THI72, MPD1, YOR289W, YOR292C, YOR296W,
MUM3, PMT3, FIT2, FIT3, YOR389W, HSP33, ERR1, PAU22, ERR2, HSP32, YPL278C, YPL277C, YPL245W, USV1, GRE1, CSM4, GUP2, PEP4, SPC29, RNY1, ATG21, MOT1, LSP1, ICL2, YPR015C,
THP3, SUE1, CUR1, GPH1, YPR172W, ATG13, HPA2, GDH3, PEX22, FRT2, PAU7, YAR068W, ECM21, SSA3, MOH1, YBL029W, UGA2, ZTA1, FMP23, TIP1, HSP26, TDH1, SDH9, LOH1, GIP2

Microarray analysis - wt vs TF overexpression (indirect evidence; Chua 2006, PMID 16880382). Condition: Cells grown in selective medium supplemented with 2% raffinose before induction with 2% galactose for 3 h. Genes negatively regulated (164):
AMN1, MIC12, SRO9, CIT2, SRD1, HO, UGA3, EXP1, YDL109C, QRI7, COX9, ATP16, GAL3, BAP3, MRPL1, MRX16, HEM1, YDR248C, ATP5, TIM11, ATP17, YHP1, MFA1, SAM2, SDH7,
QCR7, APA2, IES6, RIP1, URA3, GCN4, PET117, THO1, VHR2, DSE1, YER138W-A, ADK2, GRX4, STE2, BLM10, IRC6, COS12, HXK2, COX13, HUR1, RPB9, SCW11, PMA1, MSB2, MUP1,
YHB1, MIC26, QCR10, TCD1, TIM10, COX6, MSR1, DSE2, SSP1, FLX1, KGD1, RCI37, MAM33, MMF1, APQ12, BAR1, FAA3, SGN1, HXT8, ATP12, QCR8, MEF2, CYC1, RSM26, ATP2,
JEN1, ACP1, FAS1, MRP49, HAP4, CYT2, MDH1, YNK1, ATP7, PRP16, MMP1, ATG10, SDH2, COX17, PAM18, IZH3, COX12, NFG1, MEF1, YLR125W, MAS1, UPS2, CTS1, ATP14, YLR326W,
TMA10, NMD4, CST9, COX8, NDI1, AIM33, SUR7, AAC1, SIP5, NDE1, FAA4, COX7, PET111, YMR262W, SKP2, PCL1, MRPL10, GIS2, WHI3, MFA2, SWS2, EOS1, COX5A, YNL046W, NRM1,
ACC1, ARG8, NDJ1, IZH4, ATP19, RPP2A, TAT2, TOS7, CYT1, YVC1, LEU9, MDM32, MRPL23, SWT1, TOA1, YOR268C, MOD5, CPA1, SPS4, SFG1, GDH1, ATP15, RBD2, MRPL40, COX10,
PDH1, ATP20, YAR064W, COR1, ECM13, ACH1, RRN6, ATP3, BAP2, TAT1, PRY3, SDC25, LYS21, YLR035C-A

Microarray analysis - WT vs TF Deletion (indirect evidence; Zhang 2009, PMID 19383711). Strain BY4743. Condition: Cells grown at steady state at D=0.1 h−1 in 2 l fermenters at 30 °C and pH 4.5 - Ethanol limiting. Genes positively regulated (301):
SEO1, LYS2, RTC2, ARA1, AMN1, TAF5, OM14, ARC40, VBA2, COS2, CIT2, ELO2, RBK1, ABP1, PHO13, GDH2, UGA4, MGT1, RPL35A, GLT1, ARF2, PSA1, PBP4, RPT2, RAD28,
CPP3, LCB2, SHU2, TVP23, GIS1, YDR124W, SAC6, KGD2, SSY1, SND1, CRF1, HTB1, HTA1, LYS4, PRP42, PRP28, HSP78, YAP6, PMP3, DPP1, SUR2, PIB1, HXT7, YPS7, TRP4,
URH1, SPP41, DLD3, SIT1, TIM9, GTT3, YAT2, KRE29, ACA1, SPO73, HOM3, RPS24A, AIM9, IES5, MAM1, GCG1, GRX4, ECM32, FET5, AGX1, SAP155, BNA6, IRC7, ZRT1, EMC4,
COG1, XRN1, MON1, YGL114W, SPC105, MMS2, YGL072C, PYC1, ALK1, PMC1, CUL3, NMA2, YGR011W, ACB1, BUD9, YGR067C, UPF3, RPS23A, PRE9, QCR9, MIC26, GND2, RNH70, SCW4, TIM10,
STP2, ARD1, YHR049C-A, PTC7, GGA2, SKG6, YAP1801, OYE2, YIL165C, COA1, LYS12, YIL089W, AVT7, RGI2, RPL34B, PRI1, LYS1, REE1, RCY1, PHO90, SNA3, URA2, MEF2, SAP185, YJL017W,
VTC4, AVT1, LSM8, ISY1, YJR084W, SOD1, BAT2, DAL5, YJR157W, MCH2, ZRT3, SDH3, YKL107W, YKL069W, SKA1, RAM2, NAP1, YSR3, DAD2, PXL1, PCK1, BPT1, YEH1, IRC25, EMA19,
YLR112W, ACS2, IDP2, MDL1, PBA1, FRE1, CCC1, NEJ1, ECI1, UBC12, FBP1, DIF1, RIF2, MFT1, MRPL3, SOV1, TVP18, YMR075C-A, ADH3, SNZ1, ATP25, YMR155W, ECM5, RTP1, SPG5,
VTI1, SCJ1, GAS3, YHM2, RKR1, SCS7, ADH2, ADH6, YMR320W, COS1, RFC3, GOR1, ALP1, TEX1, MRPL17, CSL4, YNL228W, ATG4, SSB2, WHI3, NPR1, PGA2, MLS1, LEU4, MIC27,
END3, MKS1, SUN4, ARP5, IDH1, CIT1, CPR8, COQ2, MSO1, LYS9, BRE5, HPF1, RRP40, MED7, YGK3, MDH2, TRM13, MSN1, INP54, GAS5, LAG2, IZH2, STI1, IRC23, VPS5,
SKI7, OST3, GCY1, MGM1, ENV9, CDC31, MOD5, CAF20, PUT4, YOR387C, PBI1, ATP15, MDL2, KAR9, DIP5, FUM1, YPL261C, HSP82, NEW1, GRE1, RKM1, SPT14, BEM4, AIM44, PRP46,
MKK2, VPS30, INA17, RGL1, PHO85, CTF19, TFC8, NCR1, PDH1, ICL2, EAF3, TEF1, GRS2, MDM36, PIS1, AXL1, TIF3, AOS1, ARR1, GCV3, ERV46, PMT2, YAT1, YAR075W, YBL055C,
MOH1, RRT1, MRPL16, RPL19B, HTA2, GRX7, SCO1, ZTA1, REG2, MUM2, UBP14, YBR062C, HSP26, ARG2, LOG1, SDH9, LOH1, SDC25, SNR17A, SNR11, LYS21, MIP6, SNR50, SNR60, SNR70,
YBR109W-A

Microarray analysis - WT vs TF Deletion (indirect evidence; Zhang 2009, PMID 19383711). Strain BY4743. Condition: Cells grown at steady state at D=0.1 h−1 in 2 l fermenters at 30 °C and pH 4.5 - Glucose limiting. Genes negatively regulated (46):
YBR099C, PRR2, ATG20, GPM2, RGP1, HTB1, EXG2, TCA17, GTT3, PRE1, ERG28, MET13, CTT1, SRB5, SLH1, LAM4, ERP5, YPS6, LCB3, DOA1, MSN4, VPS51, SEC10, YLR297W, EST2,
YMR090W, YMR173W-A, YMR181C, MGL2, ROY1, YMR262W, LIP1, INP52, OCA2, PNS1, FAA1, FRE3, MDL2, FMP40, RNY1, ATH1, NVJ2, YPR148C, TSC3, SNR39, RTM1

Microarray analysis - WT vs TF Deletion (indirect evidence; Zhang 2009, PMID 19383711). Strain BY4743. Condition: Cells grown at steady state at D=0.1 h−1 in 2 l fermenters at 30 °C and pH 4.5 - Ethanol limiting. Genes negatively regulated (359):
VID24, SND3, TPS1, AGP2, ADH5, CDC28, RPL21A, PGI1, LDH1, YBR224W, MCX1, ISW1, DUT1, RIB5, RGD1, SHM1, HSM3, APE3, BSD2, MGR1, PDI1, HIS4, ILV6, YCL002C, BUD23,
YDL211C, YDL186W, VMA1, MSH5, SAS10, CDC53, IWR1, KIN28, MCD1, MRH1, ARO3, KRS1, BAP3, CDC34, OCA6, VPS41, SLU7, ARO1, SWI5, ARG82, CDC1, RVB1, ADR1, YDR222W, PEX5,
YDR248C, EXG2, AKR1, TLD1, ATP5, BCS1, DFM1, TLG1, PHO8, PLM2, EMI1, FPR2, QCR7, FDC1, RMD6, PRB1, HHY1, FRD1, GLY1, YEL025C, RIP1, TIR1, FAA2, MOT2, ARG56,
ILV1, SHO1, SAK1, MAG1, OXA1, AAD16, RPO41, FRS2, IES1, YFR018C, RSC8, RET2, RPN12, COS12, MNT2, ADH4, YGL230C, ARO8, YRB30, RAD54, GPI10, ARO5, RPL28, PAN2, YGL088W,
YGL024W, KAP122, ERG26, MSB2, VMA7, YGR022C, MSP1, NQM1, COX18, GCD2, ASK10, ESP1, YGR111W, YGR137W, PTI1, PEX35, PUS6, OKP1, YGR190C, YGR201C, CIR1, PHB2, YHB1, PEX21, LSC2,
CPD1, BUD32, PXR1, MAL13, VMR1, SBP1, ECM29, WSC4, ETP1, ARG4, RPN1, PUT2, NCP1, DOG2, COX6, SAM35, HXT4, HXT5, SBE22, CDC12, ERP5, TOM71, NSG1, SPO12, PRP8,
MTG2, ENO2, GPI16, FKH1, QDR1, PRM5, HPM1, SEC24, SGA1, VHR1, APQ12, CFD1, YIL001W, EGH1, SQT1, VTH2, ACO2, UBP12, ATP12, TOH1, CIS3, INO1, LCB3, YJL132W, YJL118W,

Systematic name: YDR096W
Product: histone demethylase GIS1
